Reaction: Mg2+ + HisB-N <-> Enzyme-Mg2+ complex (SABIO-RK)

Escherichia coli: histidinol-phosphatase (EC 3.1.3.15), hisB (Q9S5G5). Source: Structural snapshots of Escherichia coli histidinol phosphate phosphatase along the reaction pathway (PMID 16966333).
  - HisB-N + Mg2+ => Enzyme-Mg2+ complex